Reaction: ADP-beta-D-ribose (MNXM1104545) + Protein-L-Arginines (MNXM680854) = 3 H(+) (MNXM1) + N(omega)-(ADP-D-ribosyl)-L-arginine residue (MNXM726744) + H2O (WATER)
Mass and charge balanced.
Compounds:
- ADP-beta-D-ribose (MNXM1104545; chebi:191409), C15H23N5O14P2, charge 0, SMILES NC1=C2N=CN([C@@H]3O[C@H](COP(=O)(O)OP(=O)(O)OC[C@H]4O[C@@H](O)[C@H](O)[C@@H]4O)[C@@H](O)[C@H]3O)C2=NC=N1
- Protein-L-Arginines (MNXM680854; seedM:cpd27935), C6H14N4O*2, charge 2, SMILES [*][NH2+][C@@H](CCCNC(N)=[NH2+])C([*])=O
- H(+) (MNXM1; mnx:PROTON), H, charge 1, SMILES [H+]
- N(omega)-(ADP-D-ribosyl)-L-arginine residue (MNXM726744; chebi:142554), C21H32N9O14P2*2, charge -1, SMILES [*]N[C@@H](CCCNC(=[NH2+])NC1O[C@H](COP(=O)([O-])OP(=O)([O-])OC[C@H]2O[C@@H](N3C=NC4=C3N=CN=C4N)[C@H](O)[C@@H]2O)[C@@H](O)[C@H]1O)C([*])=O
- H2O (WATER; mnx:WATER), H2O, charge 0, SMILES [H]O[H]

The same reaction in each source database:
- ModelSEED: H2O + CPD-557 = ADPribose + Protein-L-Arginines

Names: ADP-ribose-L-arginine cleavage enzyme; ADP-RIBOSYLARGININE-HYDROLASE-RXN.c; ADP-ribosylarginine hydrolase; Nomega-(ADP-D-ribosyl)-L-arginine ADP-ribosylhydrolase; [protein ADP-ribosylarginine] hydrolase; protein-Nomega-(ADP-D-ribosyl)-L-arginine ADP-ribosylhydrolase; protein-omega-N-(ADP-D-ribosyl)-L-arginine ADP-ribosylhydrolase
EC numbers: 3.2.2.19 ([protein ADP-ribosylarginine] hydrolase)
Source identifiers: ModelSEED rxn19076
MetaNetX MNXR175265
